Organism: Bacillus subtilis 168
Source: SubtiWiki functional category

Genes and their functions:
- bmrC (BSU_09710): multiple antibiotic resistance
   product: multidrug ABC transporter (ATP-binding protein)
   localization: cell membrane [PMID 10092453]
- bmrD (BSU_09720): multiple antibiotic resistance
   product: multidrug ABC transporter (ATP-binding protein)
   localization: cell membrane [PMID 10092453]
- cydC (BSU_38740): required for expression of cytochrome bd
   product: ABC transporter  (membrane protein)
   localization: cell membrane [PMID 10092453]
- cydD (BSU_38730): required for expression of cytochrome bd
   product: ABC transporter  (ATP-binding protein)
   localization: cell membrane [PMID 10092453]
- ecsA (BSU_10040): regulation of the secretion apparatus and of intra-membrane proteolysis
   product: ABC transporter (ATP-binding protein)
   localization: membrane associated (via ecsB) [PMID 10092453]
- ecsB (BSU_10050): regulation of the secretion apparatus and of intra-membrane proteolysis
   product: ABC transporter ( membrane protein)
   localization: cell membrane (according to UniProt)
- ftsE (BSU_35260): control of cell wall synthesis
   product: ABC transporter (ATP-binding protein)
   reaction: necessary for the autolysin activity of cwlO [PMID 23855774]
   localization: membrane associated (via ftsX) [PMID 18573177]
- ftsX (BSU_35250): control of cell wall synthesis
   product: ABC transporter (membrane protein)
   reaction: necessary for the autolysin activity of cwlO [PMID 23855774]
   localization: cell membrane [PMID 23869552]
- sufC (BSU_32710): synthesis of Fe-S clusters
   product: ABC transporter (ATP-binding protein)
   reaction: synthesis of Fe-S-clusters (the sufB-sufC-sufD complex) [PMID 29292548]
   modification: phosphorylated on ser/ thr/ tyr [PMID 16493705]
   essential: yes

This is the category Regulatory ABC transporters

Parent categories: Cellular processes > Transporters > ABC transporters
